Reaction: H2O + 2-Aminobenzoyl-KMRSSKQ-N-(2,4-dinitrophenyl)ethylenediamine <-> SSKQ-N-(2,4-dinitrophenyl)ethylenediamine + 2-Aminobenzoyl-KMR (SABIO-RK)

Homo sapiens: Serine endopeptidases (EC 3.4.21), KLK6 (Q92876). Source: Substrate specificity of human kallikrein 6: salt and glycosaminoglycan activation effects (PMID 16321973).
  - H2O + 2-Aminobenzoyl-KMRSSKQ-N-(2,4-dinitrophenyl)ethylenediamine => 2-Aminobenzoyl-KMR + SSKQ-N-(2,4-dinitrophenyl)ethylenediamine; recombinant; pH 7.5, 37 °C; Km(2-Aminobenzoyl-KMRSSKQ-N-(2,4-dinitrophenyl)ethylenediamine) 3.2e-06 M, kcat/Km(2-Aminobenzoyl-KMRSSKQ-N-(2,4-dinitrophenyl)ethylenediamine) 1.281e+06 M^-1 s^-1, concentration(unknown compound) 7.5e-09 to 1.5e-08 M, concentration(2-Aminobenzoyl-KMRSSKQ-N-(2,4-dinitrophenyl)ethylenediamine) 1e-07 to 1e-05 M, kcat 4.1 s^-1
  - H2O + 2-Aminobenzoyl-KMRSSKQ-N-(2,4-dinitrophenyl)ethylenediamine => 2-Aminobenzoyl-KMR + SSKQ-N-(2,4-dinitrophenyl)ethylenediamine; recombinant; pH 9, 37 °C; concentration(unknown compound) 7.5e-09 to 1.5e-08 M, kcat/Km(2-Aminobenzoyl-KMRSSKQ-N-(2,4-dinitrophenyl)ethylenediamine) 4.21e+05 M^-1 s^-1, Km(2-Aminobenzoyl-KMRSSKQ-N-(2,4-dinitrophenyl)ethylenediamine) 1.9e-06 M, kcat 0.8 s^-1, concentration(2-Aminobenzoyl-KMRSSKQ-N-(2,4-dinitrophenyl)ethylenediamine) 1e-07 to 1e-05 M